Katnb1: innate immunity interactions
Curated in InnateDB. Organism: Mus musculus.

Stat4 interacts with Katnb1 (transcriptional regulation; Katnb1 dna). chromatin immunoprecipitation array, CD4-positive helper T cell, PMID 19710469